Data on one enzyme class from the literature (BRENDA)
Natural substrates and products in Shewanella oneidensis: CTP + 8-amino-3,8-dideoxy-alpha-D-manno-octulosonate -> diphosphate + CMP-8-amino-3,8-dideoxy-alpha-D-manno-octulosonate [Gattis 2013]
Cloning in Shewanella oneidensis: expressed in Escherichia coli WBB06 cells [Gattis 2013]
Natural substrates and products in Shewanella oneidensis MR-1 / ATCC 700550: CTP + 8-amino-3,8-dideoxy-alpha-D-manno-octulosonate -> diphosphate + CMP-8-amino-3,8-dideoxy-alpha-D-manno-octulosonate [Gattis 2013]

Enzyme: EC 2.7.7.90: 8-amino-3,8-dideoxy-manno-octulosonate cytidylyltransferase.
MetaCyc pathways: CMP-8-amino-3,8-dideoxy-D-manno-octulosonate biosynthesis
Protein in Shewanella oneidensis: kdsB (Q8EEA9) [Gattis 2013]
Names used in Shewanella oneidensis: CKS [Gattis 2013]; CMP-Kdo synthase [Gattis 2013]; KdsB [Gattis 2013]; SO 2478 [Gattis 2013]
Protein in Shewanella oneidensis MR-1 / ATCC 700550: kdsB (Q8EEA9) [Gattis 2013]

References:
[Gattis 2013] Gattis, S.G.; Chung, H.S.; Trent, M.S.; Raetz, C.R. The origin of 8-amino-3,8-dideoxy-D-manno-octulosonic acid (Kdo8N) in the lipopolysaccharide of Shewanella oneidensis (2013), J. Biol. Chem., 288, 9216-9225.